Pathway figure: The 3 key differences between ISC1 and CG that are shared between genome and metabolome
Paper: Integrated genomic and metabolomic profiling of ISC1, an emerging Leishmania donovani population in the Indian subcontinent. Bart Cuypers, et al. Infect Genet Evol. 2018 Aug;62:170-178. PMC6261844, F5

Caption: The 3 key differences between ISC1 and CG that are shared between genome and metabolome. 1. Argininosuccinate (ASS) has a lower genomic copy number in ISC1 vs CG. More citrulline and less argininosuccinate were detected in ISC1, suggesting a corresponding downregulation of the ASS protein. Although the urea cycle might be incomplete in Leishmania, links have been established with Trypanothione biosynthesis and virulence. 2. Several glycerophospholipid (or precursor) biosynthetic enzymes had higher gene copy numbers in ISC1 which could be linked to increased GPL amounts (See also ). 3. More copies of a p1/s1 nuclease gene were found in ISC1, associated with higher concentrations of several salvage pathway metabolites. Genomic copy number information is underlined and in bold. Pathway names are in italics. Arrows in grey represent potentially missing enzymes in the urea cycle of Leishmania. Blue = down in ISC1, Red = up in ISC1. (For interpretation of the references to colour in this figure legend, the reader is referred to the web version of this article.)
